OptFlux repository model AraGEM: GTP drain
Organism: Arabidopsis thaliana
1 reaction.

1. Bc36
   GTP_c [cytosol] => GTP_biomass [biomass] + Pyrophosphate_c [cytosol]